D-myo-inositol (3,4,5,6)-tetrakisphosphate biosynthesis
Source: HumanCyc, through Pathway Commons. Organism: Homo sapiens.
The pairs below are inferred automatically from reactions and complexes. Any citations are for those, not for the pair itself.

Relations between its molecules:
1D-myo-inositol 1,3,4-trisphosphate(6-) affects ITPK1.
IPMK catalyses a step that precedes the step catalysed by ITPK1 [PMID 12223481, 16293229].
ITPK1 catalyses a step that precedes the step catalysed by IPMK [PMID 11042108, 11226235, 12223481].
myo-inositol 1,3,4,5,6-pentakisphosphate is consumed under control of ITPK1.
1D-myo-inositol 3,4,5,6-tetrakisphosphate(8-) is consumed under control of ITPK1 [PMID 8662638, 11042108, 17616525, 18272466].
myo-inositol 1,3,4,6-tetrakisphosphate(8-) is consumed under control of IPMK [PMID 2906139, 12027805, 12223481, 16293229].
1D-myo-inositol 1,3,4-trisphosphate(6-) is consumed under control of ITPK1 [PMID 8662638, 11042108, 18272466].
myo-inositol 1,3,4,5,6-pentakisphosphate is used to produce 1D-myo-inositol 3,4,5,6-tetrakisphosphate(8-).
Each of 1D-myo-inositol 3,4,5,6-tetrakisphosphate(8-), myo-inositol 1,3,4,6-tetrakisphosphate(8-) is used to produce myo-inositol 1,3,4,5,6-pentakisphosphate.
1D-myo-inositol 1,3,4-trisphosphate(6-) is used to produce myo-inositol 1,3,4,6-tetrakisphosphate(8-) [PMID 2906139, 8662638, 11042108, 18272466].
IPMK controls production of myo-inositol 1,3,4,5,6-pentakisphosphate [PMID 12223481, 16293229].
ITPK1 controls production of myo-inositol 1,3,4,5,6-pentakisphosphate [PMID 11042108]; 1D-myo-inositol 3,4,5,6-tetrakisphosphate(8-) [PMID 11909533]; myo-inositol 1,3,4,6-tetrakisphosphate(8-) [PMID 8662638, 11042108, 11909533, 18272466].

Genes (2): IPMK, ITPK1
Small molecules (4): 1D-myo-inositol 1,3,4-trisphosphate(6-); 1D-myo-inositol 3,4,5,6-tetrakisphosphate(8-); myo-inositol 1,3,4,5,6-pentakisphosphate; myo-inositol 1,3,4,6-tetrakisphosphate(8-)